Reactions of EC class 2.4.3 outside named pathways (BKMS-react)

1. CMP-N-acetylneuraminate + asialoGM1 = CMP + GM1
   enzyme: lactosylceramide alpha-2,3-sialyltransferase (EC 2.4.3.9)
   note: natural substrates
   ids: MetaCyc RXN-18290; BRENDA BS388358
2. CMP-N-acetylneuraminate + asialoGM2 = CMP + GM2
   enzyme: lactosylceramide alpha-2,3-sialyltransferase (EC 2.4.3.9)
   note: natural substrates
   ids: MetaCyc RXN-18292; BRENDA BS388359
3. CMP-N-acetyl-beta-neuraminate + beta-D-galactosyl-(1->4)-N-acetyl-beta-D-glucosaminyl-R = CMP + N-acetyl-alpha-neuraminyl-(2->3)-beta-D-galactosyl-(1->4)-N-acetyl-beta-D-glucosaminyl-R
   enzyme: beta-D-galactosyl-(1->3)-N-acetyl-beta-D-galactosaminide alpha-2,3-sialyltransferase (EC 2.4.3.2); galactosyldiacylglycerol alpha-2,3-sialyltransferase (EC 2.4.3.5); N-acetyllactosaminide alpha-2,3-sialyltransferase (EC 2.4.3.6)
   note: natural substrates, protein
   ids: KEGG R04596; BRENDA BR47457
4. CMP-N-acetyl-beta-neuraminate + a beta-D-galactosyl-(1->3)-N-acetyl-beta-D-galactosaminyl-R = CMP + an N-acetyl-alpha-neuraminyl-(2->3)-beta-D-galactosyl-(1->3)-N-acetyl-beta-D-galactosaminyl-R
   enzyme: beta-D-galactosyl-(1->3)-N-acetyl-beta-D-galactosaminide alpha-2,3-sialyltransferase (EC 2.4.3.2)
   note: natural substrates, generic
   ids: BRENDA BR47483,BS443369,BS462354
5. CMP-N-acetylneuraminate + N-acetyl-alpha-neuraminyl-(2->3)-beta-D-galactosyl-(1->3)-N-acetyl-D-galactosaminyl-R = CMP + N-acetyl-alpha-neuraminyl-(2->3)-beta-D-galactosyl-(1->3)-[N-acetyl-alpha-neuraminyl-(2->6)]-N-acetyl-D-galactosaminyl-R
   enzyme: alpha-N-acetylneuraminyl-2,3-beta-galactosyl-1,3-N-acetylgalactosaminide 6-alpha-sialyltransferase (EC 2.4.3.7)
   note: natural substrates, generic
   ids: KEGG R04635; BRENDA BR47566
6. CMP-N-acetylneuraminate + alpha-N-acetylneuraminyl-(2->3)-beta-D-galactosyl-R = CMP + alpha-N-acetylneuraminyl-(2->8)-alpha-N-acetylneuraminyl-(2->3)-beta-D-galactosyl-R
   enzyme: alpha-N-acetylneuraminate alpha-2,8-sialyltransferase (EC 2.4.3.8)
   note: natural substrates, generic
   ids: KEGG R04564; BRENDA BR47662
7. CMP-N-acetylneuraminate + N-Acetyl-alpha-neuraminyl-(2->3)-beta-D-galactosyl-(1->3)-N-acetyl-beta-D-glucosaminyl-R <=> CMP + N-Acetyl-alpha-neuraminyl-(2->3)-beta-D-galactosyl-(1->3)-[N-acetyl-alpha-neuraminyl-(2->6)]-N-acetyl-beta-D-glucosaminyl-R
   enzyme: N-acetylglucosaminide alpha-(2,6)-sialyltransferase (EC 2.4.3.10)
   note: natural substrates, generic
   ids: BRENDA BR53078
8. CMP-N-acetylneuraminate + beta-D-galactosyl-1,4-N-acetyl-beta-D-glucosaminyl-R = CMP + alpha-N-acetylneuraminyl-2,6-beta-D-galactosyl-1,4-N-acetyl-beta-D-glucosaminyl-R
   enzyme: beta-galactoside alpha-(2,6)-sialyltransferase (EC 2.4.3.1)
   note: natural substrates, protein
   ids: KEGG R05580; BRENDA BS354226
9. CMP-N-acetylneuraminate + N-Acetyllactosamine <=> CMP + alpha-N-Acetylneuraminyl-2,6-beta-D-galactosyl-1,4-N-acetyl-beta-D-glucosamine
   enzyme: beta-galactoside alpha-(2,6)-sialyltransferase (EC 2.4.3.1)
   note: natural substrates
   ids: KEGG R04532,R06188; BRENDA BS354227
10. CMP-N-acetylneuraminate + N-Acetyl-D-galactosaminyl-(N-acetylneuraminyl)-D-galactosyl-D-glucosylceramide <=> CMP + GD2
   enzyme: alpha-N-acetylneuraminate alpha-2,8-sialyltransferase (EC 2.4.3.8)
   note: natural substrates
   ids: KEGG R04632,R06009; MetaCyc RXN-18284
11. CMP-N-acetylneuraminate + Lactosylceramide <=> CMP + alpha-N-Acetylneuraminyl-2,6-beta-galactosyl-1,4-beta-D-glucosylceramide
   enzyme: beta-galactoside alpha-(2,6)-sialyltransferase (EC 2.4.3.1)
   note: natural substrates, generic
   ids: KEGG R03489
12. CMP-N-acetylneuraminate + GA2 <=> CMP + N-Acetyl-D-galactosaminyl-(N-acetylneuraminyl)-D-galactosyl-D-glucosylceramide
   enzyme: lactosylceramide alpha-2,3-sialyltransferase (EC 2.4.3.9)
   note: natural substrates, generic
   ids: KEGG R04630
13. CMP-N-acetylneuraminate + GA1 <=> CMP + D-Galactosyl-N-acetyl-D-galactosaminyl-(N-acetylneuraminyl)-D-galactosyl-D-glucosylceramide
   enzyme: lactosylceramide alpha-2,3-sialyltransferase (EC 2.4.3.9)
   note: natural substrates, generic
   ids: KEGG R04647
14. CMP-N-acetylneuraminate + D-Galactosyl-N-acetyl-D-galactosaminyl-(N-acetylneuraminyl)-D-galactosyl-D-glucosylceramide <=> CMP + GD1b
   enzyme: alpha-N-acetylneuraminate alpha-2,8-sialyltransferase (EC 2.4.3.8)
   note: natural substrates, generic
   ids: KEGG R04649
15. CMP-N-acetylneuraminate + beta-D-Galactosyl-(1->4)-N-acetyl-beta-D-glucosaminyl-(1->3)-beta-D-galactosyl-(1->4)-beta-D-glucosyl-(1<->1)-ceramide <=> CMP + alpha-N-Acetylneuraminyl-2,3-beta-D-galactosyl-1,4-N-acetyl-beta-D-glucosaminyl-1,3-beta-D-galactosyl-1,4-D-glucosylceramide
   enzyme: N-acetyllactosaminide alpha-2,3-sialyltransferase (EC 2.4.3.6)
   note: natural substrates, generic
   ids: KEGG R04656
16. CMP-N-acetylneuraminate + N-Acetylneuraminyl-D-galactosyl-N-acetyl-D-galactosaminyl-(N-acetylneuraminyl)-D-galactosyl-D-glucosylceramide <=> CMP + GT1b
   enzyme: alpha-N-acetylneuraminate alpha-2,8-sialyltransferase (EC 2.4.3.8)
   note: natural substrates, generic
   ids: KEGG R04661
17. CMP-N-acetylneuraminate + GT1a <=> CMP + GQ1
   enzyme: alpha-N-acetylneuraminate alpha-2,8-sialyltransferase (EC 2.4.3.8)
   note: natural substrates
   ids: KEGG R05113
18. CMP-N-acetylneuraminate + GD1b <=> CMP + GT1b
   enzyme: beta-D-galactosyl-(1->3)-N-acetyl-beta-D-galactosaminide alpha-2,3-sialyltransferase (EC 2.4.3.2)
   note: natural substrates
   ids: KEGG R05116
19. CMP-N-acetylneuraminate + alpha-Neu5Ac-(2->6)-beta-D-Gal-(1->4)-beta-D-GlcNAc-(1->2)-alpha-D-Man-(1->3)-[beta-D-Gal-(1->4)-beta-D-GlcNAc-(1->2)-alpha-D-Man-(1->6)]-beta-D-Man-(1->4)-beta-D-GlcNAc-(1->4)-D-GlcNAc <=> CMP + alpha-Neu5Ac-(2->6)-beta-D-Gal-(1->4)-beta-D-GlcNAc-(1->2)-alpha-D-Man-(1->6)-[alpha-Neu5Ac-(2->6)-beta-D-Gal-(1->4)-beta-D-GlcNAc-(1->2)-alpha-D-Man-(1->3)]-beta-D-Man-(1->4)-beta-D-GlcNAc-(1->4)-D-GlcNAc
   enzyme: beta-galactoside alpha-(2,6)-sialyltransferase (EC 2.4.3.1)
   note: natural substrates
   ids: KEGG R05905
20. CMP-N-acetylneuraminate + alpha-Neu5Ac-(2->6)-beta-D-Gal-(1->4)-beta-D-GlcNAc-(1->2)-alpha-D-Man-(1->6)-[beta-D-Gal-(1->4)-beta-D-GlcNAc-(1->2)-alpha-D-Man-(1->3)]-beta-D-Man-(1->4)-beta-D-GlcNAc-(1->4)-D-GlcNAc <=> CMP + alpha-Neu5Ac-(2->6)-beta-D-Gal-(1->4)-beta-D-GlcNAc-(1->2)-alpha-D-Man-(1->6)-[alpha-Neu5Ac-(2->6)-beta-D-Gal-(1->4)-beta-D-GlcNAc-(1->2)-alpha-D-Man-(1->3)]-beta-D-Man-(1->4)-beta-D-GlcNAc-(1->4)-D-GlcNAc
   enzyme: beta-galactoside alpha-(2,6)-sialyltransferase (EC 2.4.3.1)
   note: natural substrates
   ids: KEGG R05906
21. CMP-N-acetylneuraminate + GT1a <=> CMP + GQ1b
   enzyme: alpha-N-acetylneuraminate alpha-2,8-sialyltransferase (EC 2.4.3.8)
   note: natural substrates
   ids: KEGG R05995
22. CMP-N-acetylneuraminate + GD1a <=> CMP + GT1b
   enzyme: alpha-N-acetylneuraminate alpha-2,8-sialyltransferase (EC 2.4.3.8)
   note: natural substrates, generic
   ids: KEGG R06000
23. CMP-N-acetylneuraminate + GA1 <=> CMP + GM1
   enzyme: lactosylceramide alpha-2,3-sialyltransferase (EC 2.4.3.9)
   note: natural substrates, generic
   ids: KEGG R06003
24. CMP-N-acetylneuraminate + GM1 <=> CMP + GD1b
   enzyme: alpha-N-acetylneuraminate alpha-2,8-sialyltransferase (EC 2.4.3.8)
   note: natural substrates, generic
   ids: KEGG R06005
25. CMP-N-acetylneuraminate + GA2 <=> CMP + GM2
   enzyme: lactosylceramide alpha-2,3-sialyltransferase (EC 2.4.3.9)
   note: natural substrates, generic
   ids: KEGG R06007
26. Lactosylceramide + CMP-N-acetylneuraminate <=> GM3 + CMP
   enzyme: beta-galactoside alpha-(2,6)-sialyltransferase (EC 2.4.3.1)
   note: natural substrates, generic
   ids: KEGG R06121
27. CMP-N-acetylneuraminate + beta-D-GalNAc-(1->4)-[alpha-Neu5Gc-(2->3)]-beta-D-GalNAc-(1->4)-beta-D-Gal-(1->3)-beta-D-Gal-(1->3)-alpha-D-GalNAc-1-Ser/Thr <=> CMP + beta-D-GalNAc-(1->4)-[alpha-Neu5Gc-(2->3)]-beta-D-GalNAc-(1->4)-beta-D-Gal-(1->3)-beta-D-Gal-(1->3)-[alpha-Neu5Ac-(2->6)]-alpha-D-GalNAc-1-Ser/Thr
   enzyme: alpha-N-acetylgalactosaminide alpha-2,6-sialyltransferase (EC 2.4.3.3)
   note: natural substrates
   ids: KEGG R06273
28. CMP-N-acetylneuraminate + T antigen <=> CMP + alpha-Neu5Ac-(2->6)-[beta-D-Gal-(1->3)]-alpha-D-GalNAc-1-Ser/Thr
   enzyme: alpha-N-acetylgalactosaminide alpha-2,6-sialyltransferase (EC 2.4.3.3)
   note: natural substrates, generic
   ids: 
29. CMP-N-acetyl-beta-neuraminate + N-acetyl-alpha-neuraminyl-(2->3)-beta-D-galactosyl-(1->3)-N-acetyl-alpha-D-galactosaminyl-R = N-acetyl-alpha-neuraminyl-(2->3)-beta-D-galactosyl-(1->3)-[(alpha-N-acetylneuraminyl-(2->6)]-N-acetyl-alpha-D-galactosaminyl-R + CMP + H+
   enzyme: alpha-N-acetylneuraminyl-2,3-beta-galactosyl-1,3-N-acetylgalactosaminide 6-alpha-sialyltransferase (EC 2.4.3.7)
   note: natural substrates, generic
   ids: MetaCyc 2.4.99.7-RXN
30. CMP-N-acetyl-beta-neuraminate + N-acetyl-alpha-neuraminyl-(2rarr3)-beta-D-galactosyl-R = N-acetyl-alpha-neuraminyl-(2rarr8)-N-acetyl-alpha-neuraminyl-(2rarr3)-beta-D-galactosyl-R + CMP + H+
   enzyme: alpha-N-acetylneuraminate alpha-2,8-sialyltransferase (EC 2.4.3.8)
   note: natural substrates, generic
   ids: MetaCyc 2.4.99.8-RXN
31. CMP-N-acetyl-beta-neuraminate + type 3 histo-blood group antigen precursor disaccharide = beta-D-galactosyl-(1->3)-[(2rarr6)-N-acetyl-alpha-neuraminyl]-(N-acetyl-D-galactosaminyl)-R + CMP + H+
   enzyme: alpha-N-acetylgalactosaminide alpha-2,6-sialyltransferase (EC 2.4.3.3)
   note: natural substrates, generic, protein
   ids: MetaCyc RXN-15270
32. CMP-N-acetyl-beta-neuraminate + beta-D-galactoside = N-acetyl-alpha-neuraminyl-2,6-beta-D-galactosyl-R + CMP + H+
   enzyme: beta-galactoside alpha-(2,6)-sialyltransferase (EC 2.4.3.1)
   note: natural substrates, generic
   ids: MetaCyc RXN-18268
33. CMP-N-acetyl-beta-neuraminate + N-acetyl-alpha-neuraminyl-(2rarr3)-beta-D-galactosyl-(1rarr3)-N-acetyl-beta-D-glucosaminyl-R = N-acetyl-alpha-neuraminyl-(2rarr3)-beta-D-galactosyl-(1rarr3)-[N-acetyl-alpha-neuraminyl-(2rarr6)]-N-acetyl-beta-D-glucosaminyl-R + CMP + H+
   enzyme: N-acetylglucosaminide alpha-(2,6)-sialyltransferase (EC 2.4.3.10)
   note: natural substrates, generic
   ids: MetaCyc RXN-21285
34. CMP-N-acetyl-beta-neuraminate + [protein with EGF-like domain]-3-O-[beta-D-galactosyl-(1rarr4)-N-acteyl-beta-D-glucosaminyl-(1rarr3)-alpha-L-fucosyl]-(L-serine/L-threonine) = CMP + [protein with EGF-like domain]-3-O-[N-acetyl-alpha-neuraminyl-(2rarr3)-beta-D-galactosyl-(1rarr4)-N-acteyl-beta-D-glucosaminyl-(1rarr3)-alpha-L-fucosyl]-(L-serine/L-threonine) + H+
   enzyme: beta-galactoside alpha-2,3-sialyltransferase (EC 2.4.3.4)
   note: natural substrates, protein
   ids: MetaCyc RXN-22966
35. CMP-N-acetyl-beta-neuraminate + [protein with EGF-like domain]-3-O-[beta-D-galactosyl-(1rarr4)-N-acteyl-beta-D-glucosaminyl-(1rarr3)-alpha-L-fucosyl]-(L-serine/L-threonine) = CMP + [protein with EGF-like domain]-3-O-[N-acetyl-alpha-neuraminyl-(2rarr6)-beta-D-galactosyl-(1rarr4)-N-acteyl-beta-D-glucosaminyl-(1rarr3)-alpha-L-fucosyl]-(L-serine/L-threonine) + H+
   enzyme: beta-galactoside alpha-(2,6)-sialyltransferase (EC 2.4.3.1)
   note: natural substrates, protein
   ids: MetaCyc RXN-22967
36. CMP-N-acetyl-beta-neuraminate + alpha 2,8-linked polysialate = alpha 2,8-linked polysialate + CMP + H+
   enzyme:  (EC 2.4.3)
   note: natural substrates, generic, polymer
   ids: MetaCyc RXN-23230
37. CMP-N-acetylneuraminate + glycano-(1->3)-(N-acetyl-alpha-D-galactosaminyl)-glycoprotein = CMP + glycano-[(2->6)-alpha-N-acetylneuraminyl]-(N-acetyl-D-galactosaminyl)-glycoprotein
   enzyme: alpha-N-acetylgalactosaminide alpha-2,6-sialyltransferase (EC 2.4.3.3)
   note: natural substrates
   ids: BRENDA BR47402
38. CMP-N-acetyl-beta-neuraminate + beta-D-galactosyl-R = CMP + N-acetyl-alpha-neuraminyl-(2->6)-beta-D-galactosyl-R
   enzyme: beta-galactoside alpha-(2,6)-sialyltransferase (EC 2.4.3.1)
   note: natural substrates, generic
   ids: BRENDA BR47458
39. CMP-N-acetylneuraminate + lactosylceramide = CMP + ganglioside GM4
   enzyme: lactosylceramide alpha-2,3-sialyltransferase (EC 2.4.3.9)
   note: natural substrates, generic
   ids: BRENDA BS436436
40. CMP-N-acetyl-beta-neuraminate + [antifreeze glycoprotein]-(O-3-(beta-D-Gal-(1->3)-alpha-D-GalNAc-(1->)))-L-serine = CMP + [antifreeze glycoprotein]-(O-3-(alpha-Neu5Ac-(2->3)-beta-D-Gal-(1->3)-alpha-D-GalNAc-(1->)))-L-serine
   enzyme: beta-galactoside alpha-2,3-sialyltransferase (EC 2.4.3.4)
   note: natural substrates
   ids: BRENDA BS442358
41. CMP-N-acetyl-beta-neuraminate + [asialoglycoprotein]-(O-3-(beta-D-Gal-(1->3)-alpha-D-GalNAc-(1->)))-L-serine = CMP + [asialoglycoprotein]-(O-3-(alpha-Neu5Ac-(2->3)-beta-D-Gal-(1->3)-alpha-D-GalNAc-(1->)))-L-serine
   enzyme: beta-galactoside alpha-2,3-sialyltransferase (EC 2.4.3.4)
   note: natural substrates
   ids: BRENDA BS442360
42. CMP-N-acetyl-beta-neuraminate + [asialoglycoprotein]-(O-3-(beta-D-Gal-(1->3)-alpha-D-GalNAc-(1->)))-L-threonine = CMP + [asialoglycoprotein]-(O-3-(alpha-Neu5Ac-(2->3)-beta-D-Gal-(1->3)-alpha-D-GalNAc-(1->)))-L-threonine
   enzyme: beta-galactoside alpha-2,3-sialyltransferase (EC 2.4.3.4)
   note: natural substrates
   ids: BRENDA BS442361
43. CMP-N-acetyl-beta-neuraminate + [antifreeze glycoprotein]-(O-3-(beta-D-Gal-(1->3)-alpha-D-GalNAc-(1->)))-L-threonine = CMP + [antifreeze glycoprotein]-(O-3-(alpha-Neu5Ac-(2->3)-beta-D-Gal-(1->3)-alpha-D-GalNAc-(1->)))-L-threonine
   enzyme: beta-galactoside alpha-2,3-sialyltransferase (EC 2.4.3.4)
   note: natural substrates
   ids: BRENDA BS442359
44. CMP-N-acetyl-beta-neuraminate + Galbeta(1->4)GlcNAc-R = CMP + NeuAcalpa(2->6)Galbeta(1->4)GlcNAc-R
   enzyme: galactosyldiacylglycerol alpha-2,3-sialyltransferase (EC 2.4.3.5)
   note: natural substrates, generic
   ids: BRENDA BS454372
45. CMP-N-acetyl-beta-neuraminate + Lewis X = CMP + sialyl Lewis X
   enzyme: N-acetyllactosaminide alpha-2,3-sialyltransferase (EC 2.4.3.6)
   note: natural substrates
   ids: BRENDA BS457135
46. CMP-N-acetylneuraminate + galactosylceramide = CMP + ganglioside GM3
   enzyme: lactosylceramide alpha-2,3-sialyltransferase (EC 2.4.3.9)
   note: natural substrates, generic
   ids: BRENDA BS436435
47. CMP-N-acetyl-beta-neuraminate + lactose = CMP + 3'-sialyllactose + N-acetyl-beta-D-neuraminate
   enzyme: beta-galactoside alpha-2,3-sialyltransferase (EC 2.4.3.4)
   note: natural substrates
   ids: BRENDA BS461565
48. CMP-N-acetylneuraminate + alpha-N-acetylneuraminyl-2,3-beta-D-galactosyl-1,3-N-acetyl-D-galactosaminyl-R = CMP + alpha-N-acetylneuraminyl-2,3-beta-D-galactosyl-1,3-(N-acetylneuraminyl-2,6)-N-acetyl-D-galactosaminyl-R
   enzyme: alpha-N-acetylneuraminyl-2,3-beta-galactosyl-1,3-N-acetylgalactosaminide 6-alpha-sialyltransferase (EC 2.4.3.7)
   note: natural substrates, generic
   ids: BRENDA BS370479
49. CMP-alpha-N-acetylneuraminate + alpha-N-acetylneuraminyl-2,3-beta-D-galactosyl-1,4-beta-D-glucosylceramide = CMP + alpha-N-acetylneuraminyl-2,8-alpha-N-acetylneuraminyl-2,3-beta-D-galactosyl-1,4-beta-D-glucosylceramide
   enzyme: alpha-N-acetylneuraminate alpha-2,8-sialyltransferase (EC 2.4.3.8)
   note: natural substrates, generic
   ids: BRENDA BS370497
50. CMP-N-acetylneuraminate + glycano-1,3-(N-acetyl-alpha-D-galactosaminyl)-glycoprotein = CMP + glycano-(2,6-alpha-N-acetylneuraminyl)-(N-acetyl-D-galactosaminyl)-glycoprotein
   enzyme: alpha-N-acetylgalactosaminide alpha-2,6-sialyltransferase (EC 2.4.3.3)
   note: natural substrates, protein
   ids: BRENDA BS370418
51. CMP-NAC + monosialylgalactosylgloboside = CMP + disialylgalactosylgloboside
   enzyme: alpha-N-acetylneuraminyl-2,3-beta-galactosyl-1,3-N-acetylgalactosaminide 6-alpha-sialyltransferase (EC 2.4.3.7)
   note: natural substrates, generic
   ids: BRENDA BS386408
52. CMP-N-acetylneuraminate + tumor necrosis factor receptor 1 = CMP + alpha2,6-sialyated tumor necrosis factor receptor 1
   enzyme: beta-galactoside alpha-(2,6)-sialyltransferase (EC 2.4.3.1)
   note: natural substrates, protein
   ids: BRENDA BS421930
53. CMP-NeuNAc + Galbeta(1->4)GIcNAc-R = CMP + NeuNAcalpha(2->6)Galbeta(l->4)GlcNAc-R
   enzyme: beta-galactoside alpha-(2,6)-sialyltransferase (EC 2.4.3.1)
   note: natural substrates
   ids: BRENDA BS461574